# Dual specificity protein phosphatase 18 (gene DUSP18, UniProt Q8NEJ0, HMDBP08839, locus 22q12.2); also called LMW-DSP20, Low molecular weight dual specificity phosphatase 20

Organism: Homo sapiens
EC: 3.1.3.16, 3.1.3.48
Location: Nucleus; Cytoplasm
General function: Involved in phosphatase activity
Specific function: Can dephosphorylate single and diphosphorylated synthetic MAPK peptides, with preference for the phosphotyrosine and diphosphorylated forms over phosphothreonine. In vitro, dephosphorylates p-nitrophenyl phosphate (pNPP).
Domains: DSPc (PF00782)

## Reactions
Protein tyrosine phosphate + Water = protein tyrosine + Phosphate (experimental data)
A phosphoprotein + Water = a protein + Phosphate (experimental data)

## Associated metabolites
Manganese; Calcium; Phosphate; Water

## Gene Ontology
Cellular component: nucleus; cytoplasm
Function: phosphoprotein phosphatase activity; protein tyrosine phosphatase activity; map kinase tyrosine/serine/threonine phosphatase activity; protein tyrosine/serine/threonine phosphatase activity; catalytic activity; hydrolase activity; hydrolase activity, acting on ester bonds; phosphoric ester hydrolase activity; phosphatase activity
Molecular function: MAP kinase tyrosine/serine/threonine phosphatase activity; protein tyrosine phosphatase activity; protein tyrosine/serine/threonine phosphatase activity
Process: protein amino acid dephosphorylation; dephosphorylation; phosphate metabolic process; phosphorus metabolic process; cellular metabolic process; metabolic process

## References
PMID 14702039, PMID 15489334, PMID 15461802, PMID 12408986, PMID 12591617